Regulation of HSC emergence by signaling pathways and the AGM microenvironment
Unraveling hematopoietic stem cell ontogeny through single-cell multi-omics approaches. Yan Jia, et al. Front Cell Dev Biol. 2025 Nov 21;13(NA). PMC12678299, F3

The regulation of HSC emergence by signaling pathways and the AGM microenvironment. The development of hematopoietic stem cells (HSCs) in the aorta-gonad-mesonephros (AGM) is orchestrated by multiple signaling pathways and microenvironmental regulation. We have illustrated various signaling pathways in the figure, including Wnt, BMP, Notch, Sonic Hedgehog (SHH), KIT, Mitogen-Activated Protein Kinase (MAPK), and mechanistic Target of Rapamycin (mTOR) signaling, which collaboratively promote the hematopoietic program. Meanwhile, HSC development is modulated by a complex microenvironment, comprising arterial endothelial cells (AECs), mesenchymal cells, sympathetic neural cells, immune factors, and hemodynamic shear stress, which collectively achieve precise regulation of AGM HSC ontogeny

Text mining of the figure suggests these Homo sapiens genes: PDGFRA, PTN, JAG1, KIT, KLF2, KLF4, GATA2, RUNX1, MEIS1, GATA3, HLF
Text mining of the figure suggests these Mus musculus genes: Ifna, Pdgfra, Ptn, Kitl, Jag1, Kit, Klf2, Klf4, Gata2, Runx1, Meis1, Gata3, Hlf
